Comparative Genomics of the Genus Porphyromonas Identifies Adaptations for Heme Synthesis within the Prevalent Canine Oral Species Porphyromonas cangingivalis
Comparative Genomics of the Genus Porphyromonas Identifies Adaptations for Heme Synthesis within the Prevalent Canine Oral Species Porphyromonas cangingivalis. Ciaran O’Flynn, et al. Genome Biol Evol. 2015 Dec;7(12):3397-3413. PMC4700951, F3

The protoporphyrin IX synthesis pathway. Arrow icons indicate individual enzymes ordered by the pathway order, missing icons indicate missing enzymes from the genomes and yellow boxing highlights enzymes forming clusters. Schematic represents pathway order.
